Relations of Homo sapiens MIR3192 in Comparative Toxicogenomics Database, through Pathway Commons

MIR3192 is affected by sodium arsenite [PMID 34032870].